# T-box protein 3
KEGG ortholog K10177
Symbol: TBX3

## Pathways
  Signaling pathways regulating pluripotency of stem cells (map04550)

## Diseases
  Ulnar-mammary syndrome (H00637)

## Functional classification
  KEGG Orthology (KO) > Brite Hierarchies > Protein families: genetic information processing > Transcription factors
  Transcription factors > Eukaryotic type > Other transcription factors > T-box

## Genes in model organisms
  Homo sapiens (human): TBX3
  Mus musculus (house mouse): Tbx3
  Rattus norvegicus (rat): Tbx3
  Danio rerio (zebrafish): tbx3a

## References
  Martin N et al. Physical and functional interaction between PML and TBX2 in the establishment of cellular senescence. EMBO J 31:95-109 (2012) doi:10.1038/emboj.2011.370
